# NFYA (nuclear transcription factor Y subunit alpha)

Organism: Homo sapiens
Source: HTRIdb
Content: experimentally verified transcription factor binding to human genes, grouped by technique and paper

Chromatin Immunoprecipitation, PMID 19340300 (1):
CDKN2A

Electrophoretic Mobility Shift Assay, PMID 10687862 (1):
IGFBP1

Electrophoretic Mobility Shift Assay, PMID 16886907 (1):
- FMR1 (fragile X messenger ribonucleoprotein 1)
